UMP biosynthesis via salvage pathway in Thermotoga petrophila (strain ATCC BAA-488 / DSM 13995 / JCM 10881 / RKU-1)

Class: Pyrimidine metabolism

Sub-pathway: UMP from uracil
Step 1 of 1: Uracil phosphoribosyltransferase, gene upp (Tpet_0208), UniProt A5IJ64, EC 2.4.2.9
  UMP + diphosphate = 5-phospho-alpha-D-ribose 1-diphosphate + uracil [RHEA:13017]
  Cofactors: Mg(2+)
  Regulation: Allosterically activated by GTP.
  Evidence for the pathway: by sequence model
